Alanine, aspartate and glutamate metabolism (ec00250)

Organism: Escherichia coli K-12 MG1655
Source: ECMDB

Reactions of these enzymes among the pathway's metabolites:
1. SAICAR <=> Fumaric acid + AICAR (R04559); enzyme: Adenylosuccinate lyase (purB)
2. Adenosine triphosphate + Citrulline + L-Aspartic acid => Pyrophosphate + Adenosine monophosphate + Argininosuccinic acid; enzyme: Argininosuccinate synthase (argG)
3. L-Aspartic acid => Fumaric acid + Ammonia (PMID 22102590); enzyme: Aspartate ammonia-lyase (aspA)
4. Adenosine triphosphate + L-Aspartic acid + Ammonia => Adenosine monophosphate + L-Asparagine + Pyrophosphate; enzyme: Aspartate--ammonia ligase (asnA)
5. L-Glutamine + Water => L-Glutamate + Ammonia (R00256; PMID 22102590); enzyme: Glutaminase 1 (glsA1), Glutaminase 2 (glsA2)
6. L-Aspartic acid + Water + Oxygen => Oxalacetic acid + Ammonia + Hydrogen peroxide; enzyme: L-aspartate oxidase (nadB)

Proteins:
4-aminobutyrate aminotransferase (gabT, b2662, P22256); 4-aminobutyrate aminotransferase_ (puuE, b1302, P50457); Adenylosuccinate lyase (purB, b1131, P0AB89); Adenylosuccinate synthetase (purA, b4177, P0A7D4); Aldehyde dehydrogenase-like protein yneI (yneI, b1525, P76149); Amidophosphoribosyltransferase (purF, b2312, P0AG16); Argininosuccinate lyase (argH, b3960, P11447); Argininosuccinate synthase (argG, b3172, P0A6E4); Asparagine synthetase B [glutamine-hydrolyzing] (asnB, b0674, P22106); Aspartate aminotransferase (aspC, b0928, P00509); Aspartate ammonia-lyase (aspA, b4139, P0AC38); Aspartate carbamoyltransferase catalytic chain (pyrB, b4245, P0A786); Aspartate--ammonia ligase (asnA, b3744, P00963); Bifunctional protein putA (putA, b1014, P09546); Carbamoyl-phosphate synthase large chain (carB, b0033, P00968); Carbamoyl-phosphate synthase small chain (carA, b0032, P0A6F1); Glucosamine--fructose-6-phosphate aminotransferase [isomerizing] (glmS, b3729, P17169); Glutamate decarboxylase alpha (gadA, b3517, P69908); Glutamate decarboxylase beta (gadB, b1493, P69910); Glutamate synthase [NADPH] large chain (gltB, b3212, P09831); Glutamate synthase [NADPH] small chain (gltD, b3213, P09832); Glutaminase 1 (glsA1, b0485, P77454); Glutaminase 2 (glsA2, b1524, P0A6W0); Glutamine synthetase (glnA, b3870, P0A9C5); L-asparaginase 1 (ansA, b1767, P0A962); L-asparaginase 2 (ansB, b2957, P00805); L-aspartate oxidase (nadB, b2574, P10902); NADP-specific glutamate dehydrogenase (gdhA, b1761, P00370); Succinate-semialdehyde dehydrogenase [NADP+] (gabD, b2661, P25526); Uncharacterized aminotransferase yfbQ (yfbQ, b2290, P0A959)

Metabolites:
(S)-1-pyrroline-5-carboxylate; 5-Phosphoribosylamine; ADP; AICAR; Adenosine monophosphate; Adenosine triphosphate; Adenylsuccinic acid; Ammonia; Argininosuccinic acid; Carbamic acid; Carbamoylphosphate; Carbon dioxide; Carboxyphosphate; Citrulline; Fructose 6-phosphate; Fumaric acid; Glucosamine 6-phosphate; Guanosine diphosphate; Guanosine triphosphate; Hydrogen carbonate; Hydrogen ion; Hydrogen peroxide; Hydroquinone; Iminoaspartic acid; Inosinic acid; L-Alanine; L-Arginine; L-Asparagine; L-Aspartic acid; L-D-1-Pyrroline-5-carboxylic acid; L-Glutamate; L-Glutamine; L-Proline; L-Valine; NAD; NADH; NADP; NADPH; Oxalacetic acid; Oxoglutaric acid; Oxygen; Phosphate; Phosphoribosyl pyrophosphate; Pyrophosphate; Pyruvic acid; Quinone; SAICAR; Succinic acid; Succinic acid semialdehyde; Ureidosuccinic acid; Water; a-Ketoisovaleric acid; alpha-Ketoglutarate; gamma-Aminobutyric acid